ATF6
Organism: Homo sapiens

Complexes listed under this subunit:
bZIP transcription factor complex, ATF6-ATF6: ATF6 x2 [ComplexPortal; PMID 32046286, 14755292, 23661758, 28186491]